Organisms with evidence: Adonis palaestina, Haematococcus lacustris, Phaffia rhodozyma
Source: MetaCyc

Steps:
1. β-carotene + oxygen + a reduced unknown electron carrier => isocryptoxanthin + H2O + an oxidized unknown electron carrier
   enzyme: β-carotene 4-hydroxylase [Adonis aestivalis], encoded by cbfd2 (Q5IT32), cbfd1 (Q5IT33)
2. isocryptoxanthin + oxygen + 2 reduced ferredoxin [iron-sulfur] cluster + 2 H+ => isozeaxanthin + H2O + 2 oxidized ferredoxin [iron-sulfur] cluster (EC 1.14.15.-)
   enzyme: isocryptoxanthin 4'-hydroxylase [Adonis aestivalis], encoded by cbfd1 (Q5IT33), cbfd2 (Q5IT32)
3. isozeaxanthin + an oxidized unknown electron carrier => 3,4-didehydroisozeaxanthin + a reduced unknown electron carrier (EC 1.3.99.-)
   enzyme: isozeaxanthin 3,4-desaturase [Adonis aestivalis], encoded by cbfd2 (Q5IT32), cbfd1 (Q5IT33)
4. 3,4-didehydroisozeaxanthin + an oxidized unknown electron carrier => 3,4,3',4'-tetradehydroisozeaxanthin + a reduced unknown electron carrier (EC 1.3.99.-)
   enzyme: 3,4-didehydroisozeaxanthin 3',4'-desaturase [Adonis aestivalis], encoded by cbfd2 (Q5IT32), cbfd1 (Q5IT33)
5. 3,4,3',4'-tetradehydroisozeaxanthin + a reduced unknown electron carrier => 4'-hydroxyechinenone + an oxidized unknown electron carrier (EC 1.1.99.-)
   enzyme: 3,4,3',4'-tetradehydroisozeaxanthin dehydrogenase [Adonis aestivalis], encoded by hbfd1 (A7YF23), hbfd2 (A7YF26)
6. 4'-hydroxyechinenone + an oxidized unknown electron carrier => canthaxanthin + a reduced unknown electron carrier (EC 1.1.99.-)
   enzyme: β,β-carotene-4-one dehydrogenase [Adonis aestivalis], encoded by hbfd1 (A7YF23), hbfd2 (A7YF26)
7. canthaxanthin + 2 reduced ferredoxin [iron-sulfur] cluster + oxygen + 2 H+ => adonirubin + 2 oxidized ferredoxin [iron-sulfur] cluster + H2O (EC 1.14.99.-)
   enzyme: canthaxanthin 3-hydroxylase [Adonis aestivalis], encoded by cbfd1 (Q5IT33), cbfd2 (Q5IT32)
   enzyme: canthaxanthin 3-hydroxylase [Haematococcus pluvialis], encoded by CRTZ (Q9SPK6); inhibited by ellipticine
   enzyme: β-ring carotenoid 3-hydroxylase [Xanthophyllomyces dendrorhous], encoded by crtS (Q3HR17)
8. adonirubin + 2 reduced ferredoxin [iron-sulfur] cluster + 2 H+ + oxygen => (3S,3'S)-astaxanthin + 2 oxidized ferredoxin [iron-sulfur] cluster + H2O (EC 1.14.99.-)
   enzyme: β-ring carotenoid 3-hydroxylase [Xanthophyllomyces dendrorhous], encoded by crtS (Q3HR17)
   enzyme: adonirubin 3'-hydroxylase [Adonis aestivalis], encoded by cbfd1 (Q5IT33), cbfd2 (Q5IT32)
   enzyme: adonirubin 3'-hydroxylase [Haematococcus pluvialis], encoded by CRTZ (Q9SPK6); inhibited by ellipticine

Genes (6): cbfd2, cbfd1, hbfd1, hbfd2, CRTZ, crtS

The pathway described above is: astaxanthin biosynthesis (flowering plants)

Identifier: PWY-7636
Pathway class: C40 Carotenoid Biosynthesis
Linked pathways: β-carotene -> beta-carotene biosynthesis
Expected taxonomic range: Adonideae
Expected taxonomic range: Adonideae
